Reaction: alpha-D-glucose 1-phosphate + glycogen(n-1)branch = Branching glycogen + phosphate
Not balanced or not checked.
Compounds:
- alpha-D-glucose 1-phosphate (MNXM1364214; chebi:58601), C6H11O9P, charge -2, SMILES O=P([O-])([O-])O[C@H]1O[C@H](CO)[C@@H](O)[C@H](O)[C@H]1O
- glycogen(n-1)branch (MNXM18182; seedM:cpd15301)
- Branching glycogen (MNXM8348; biggM:bglycogen), C24H42O21, charge 0, SMILES OCC1OC(OCC2OC(OC3C(CO)OC(O)C(O)C3O)C(O)C(O)C2OC2OC(CO)C(O)C(O)C2O)C(O)C(O)C1O
- phosphate (MNXM9; chebi:43474), HO4P, charge -2, SMILES [H]OP(=O)([O-])[O-]

The same reaction in each source database:
- ModelSEED: Phosphate + branching glycogen = Glucose-1-phosphate + glycogen(n-1)branch

Names: glycogen phosphorylase
EC numbers: 2.4.1.1 (glycogen phosphorylase)
Source identifiers: ModelSEED rxn10363
MetaNetX MNXR136341
